Data on one enzyme class from the literature (BRENDA) (part 4 of 10)
Reaction: L-glutaminyl-peptide = 5-Oxoprolyl-peptide + NH3

Ki:
- inhibition kinetics; Homo sapiens [Pozzi 2018]
- 0.000006 mM for N-(3,4-dimethoxyphenyl)-N'-[3-(1H-imidazol-1-yl)propyl]thiourea (pH and temperature not specified in the publication); Homo sapiens [Xu 2019]
- 0.00002 mM for SEN177 (pH 8.0, 25°C, with enzyme mutant Y115E/Y117E); Homo sapiens [Pozzi 2018]
- 0.000023 mM for 5-(5-[[(3,4-dimethoxyphenyl)sulfanyl]methyl]-1,3,4-oxadiazol-2-yl)-1H-benzimidazole (pH and temperature not specified in the publication); Homo sapiens [Xu 2019]
- 0.00006 mM for 1-(3,4-dimethoxyphenyl)-3-[3-(1H-imidazol-1-yl)propyl]thiourea (pH 8.0, 30°C); Homo sapiens [Buchholz 2006]
- 0.000095 mM for PBD150 (secretory glutaminyl cyclase, at 25°C in 50 mM Tris-HCl, pH 8.0); Homo sapiens [Huang 2011]
- 0.000097 mM for P150/03 (pH 8, isoDromeQC); Drosophila melanogaster [Schilling 2007b]
- 0.0001 mM for PBD150 (pH 8.0, 30°C); Rattus norvegicus [Schilling 2008a]
- 0.0001 mM for PBD150 (wild type enzyme, in 50 mM Tris, pH 8.0, at 30°C); Homo sapiens [Koch 2012b]
- 0.000101 mM for 1-Methylimidazole (pH 7, isoDromeQC); Drosophila melanogaster [Schilling 2007b]
- 0.0001013 mM for PBD150 (isoform isoDromeQC, at 30°C in 50 mM MOPS (pH 7.0)); Drosophila melanogaster [Koch 2012a]
- 0.0001093 mM for PBD150 (isoform isoDromeQC, at 30°C in 50 mM Tris (pH 8.0)); Drosophila melanogaster [Koch 2012a]
- 0.000114 mM for PBD150 (wild type enzyme, in 50 mM Tris, pH 8.0, at 30°C); Mus musculus [Koch 2012b]
- 0.000262 mM for 1-Benzylimidazole (Golgi-resident glutaminyl cyclase, at 25°C in 50 mM Tris-HCl, pH 8.0); Homo sapiens [Huang 2011]
- 0.00034 mM for 1-(3,4-dimethoxyphenyl)-3-[(3R)-3-(1H-imidazol-1-yl)butyl]thiourea (pH 8.0, 30°C); Homo sapiens [Buchholz 2006]
- 0.00034 mM for 1-[3-(1H-imidazol-1-yl)propyl]-3-(3,4,5-trimethoxyphenyl)thiourea (pH 8.0, 30°C); Homo sapiens [Buchholz 2006]
- 0.000342 mM for PBD150 (at pH 8.0 and 25°C); Ixodes scapularis [Huang 2014]
- 0.0003706 mM for PBD150 (isoform isoDromeQC, at 30°C in 50 mM MES (pH 6.0)); Drosophila melanogaster [Koch 2012a]
- 0.00049 mM for 1-(3,4-dimethoxyphenyl)-3-[3-(1H-imidazol-1-yl)propyl]urea (pH 8.0, 30°C); Homo sapiens [Buchholz 2006]
- 0.00055 mM for 1-(3,4-dimethoxyphenyl)-3-[4-(1H-imidazol-1-yl)butyl]thiourea (pH 8.0, 30°C); Homo sapiens [Buchholz 2006]
- 0.00056 mM for 1-(2,4-dimethoxyphenyl)-3-[3-(1H-imidazol-1-yl)propyl]thiourea (pH 8.0, 30°C); Homo sapiens [Buchholz 2006]
- 0.000607 mM for 1-Benzylimidazole (secretory glutaminyl cyclase, at 25°C in 50 mM Tris-HCl, pH 8.0); Homo sapiens [Huang 2011]
- 0.000638 mM for 5-[5-(2-phenylethyl)-1,3,4-oxadiazol-2-yl]-1H-benzimidazole (pH and temperature not specified in the publication); Homo sapiens [Xu 2019]
- 0.0007 mM for 1-[3-(1H-imidazol-1-yl)propyl]-3-(4-methoxyphenyl)thiourea (pH 8.0, 30°C); Homo sapiens [Buchholz 2006]
- 0.00075 mM for 1-(3,5-dimethoxyphenyl)-3-[3-(1H-imidazol-1-yl)propyl]thiourea (pH 8.0, 30°C); Homo sapiens [Buchholz 2006]
- 0.00076 mM for 1-(3,4-dimethoxyphenyl)-3-[(3S)-3-(1H-imidazol-1-yl)butyl]thiourea (pH 8.0, 30°C); Homo sapiens [Buchholz 2006]
- 0.00089 mM for 1-(4-ethoxyphenyl)-3-[3-(1H-imidazol-1-yl)propyl]thiourea (pH 8.0, 30°C); Homo sapiens [Buchholz 2006]
- 0.00094 mM for P150/03 (pH 7); Drosophila melanogaster [Schilling 2007b]
- 0.000944 mM for PBD150 (isoform DromeQC, at 30°C in 50 mM MOPS (pH 7.0)); Drosophila melanogaster [Koch 2012a]
- 0.00097 mM for 1-[4-(benzyloxy)phenyl]-3-[3-(1H-imidazol-1-yl)propyl]thiourea (pH 8.0, 30°C); Homo sapiens [Buchholz 2006]
- 0.00101 mM for 5-(5-[[(pyridin-4-yl)methyl]sulfanyl]-1,3,4-oxadiazol-2-yl)-1H-benzimidazole (pH and temperature not specified in the publication); Homo sapiens [Xu 2019]
- 0.00112 mM for 1-(2,3-dihydro-1,4-benzodioxin-6-yl)-3-[3-(1H-imidazol-1-yl)propyl]thiourea (pH 8.0, 30°C); Homo sapiens [Buchholz 2006]
- 0.0012 mM for N-(4-chlorophenyl)-N'-[2-(1H-imidazol-1-yl)propyl]-2-thioxoimidazolidin-4-one (30°C, pH 8.0); Homo sapiens [Schilling 2003b]
- 0.00124 mM for N-(4-chlorophenyl)-N'-[3-(1H-imidazol-1-yl)propyl]thiourea (pH and temperature not specified in the publication); Homo sapiens [Xu 2019]
- 0.00155 mM for 1-(3,4-dimethoxybenzyl)-3-[3-(1H-imidazol-1-yl)propyl]thiourea (pH 8.0, 30°C); Homo sapiens [Buchholz 2006]
- 0.00157 mM for N-[3-(1H-imidazol-1-yl)propyl]-6-methoxy-1,3-benzothiazol-2-amine (pH 8.0, 30°C); Homo sapiens [Buchholz 2006]
- 0.00166 mM for 1-[3-(1H-imidazol-1-yl)propyl]-3-[4-(methylthio)phenyl]thiourea (pH 8.0, 30°C); Homo sapiens [Buchholz 2006]
- 0.001698 mM for Nomega-acetylhistamine (secretory glutaminyl cyclase, at 25°C in 50 mM Tris-HCl, pH 8.0); Homo sapiens [Huang 2011]
- 0.0018 mM for 1-(4-acetylphenyl)-3-[3-(1H-imidazol-1-yl)propyl]thiourea (pH 8.0, 30°C); Homo sapiens [Buchholz 2006]
- 0.001817 mM for PBD150 (Golgi-resident glutaminyl cyclase, at 25°C in 50 mM Tris-HCl, pH 8.0); Homo sapiens [Huang 2011]
- 0.00186 mM for 1-[3-(1H-imidazol-1-yl)propyl]-3-(3-methoxyphenyl)thiourea (pH 8.0, 30°C); Homo sapiens [Buchholz 2006]
- 0.002 mM for N-[3-(1H-imidazol-1-yl)propyl]-5-methoxy-1,3-benzothiazol-2-amine (pH 8.0, 30°C); Homo sapiens [Buchholz 2006]
- 0.00214 mM for 1-[3-(1H-imidazol-1-yl)propyl]-3-(4-methylphenyl)thiourea (pH 8.0, 30°C); Homo sapiens [Buchholz 2006]
- 0.0023 mM for 4-(2-imidazol-1-yl-ethoxy)-benzoic acid (30°C, pH 8.0); Homo sapiens [Schilling 2003b]
- 0.00233 mM for 1-(3,4-dimethoxyphenyl)-3-(2-[1-(1H-imidazol-1-yl)cyclopropyl]ethyl)thiourea (pH 8.0, 30°C); Homo sapiens [Buchholz 2006]
- 0.00248 mM for PBD150 (isoform DromeQC, at 30°C in 50 mM MES (pH 6.0)); Drosophila melanogaster [Koch 2012a]
- 0.0026 mM for 1-(3,4-dimethoxyphenyl)-N-(3-(5-methyl-1H-imidazol-1-yl)propyl)cyclopropanecarbothioamide; Homo sapiens [Buchholz 2009]
- 0.0028 mM for 1-(4-ethylphenyl)-3-[3-(1H-imidazol-1-yl)propyl]thiourea (pH 8.0, 30°C); Homo sapiens [Buchholz 2006]
- 0.0028 mM for 1-[3-(1H-imidazol-1-yl)propyl]-3-(1-naphthyl)thiourea (pH 8.0, 30°C); Homo sapiens [Buchholz 2006]
- 0.003139 mM for PBD150 (isoform DromeQC, at 30°C in 50 mM Tris (pH 8.0)); Drosophila melanogaster [Koch 2012a]
- 0.00314 mM for P150/03 (pH 8); Drosophila melanogaster [Schilling 2007b]
- 0.00345 mM for 1,10-phenanthroline (at pH 8.0 and 25°C); Ixodes scapularis [Huang 2014]
- 0.0035 mM for benzylimidazole (pH 8.0, 30°C); Rattus norvegicus [Schilling 2008a]
- 0.0039 mM for benzylimidazole (protein expressed in Pichia pastoris, pH 8.0, 30°C); Mus musculus [Stephan 2009]
- 0.005748 mM for Nomega-acetylhistamine (Golgi-resident glutaminyl cyclase, at 25°C in 50 mM Tris-HCl, pH 8.0); Homo sapiens [Huang 2011]
- 0.0062 mM for 1-(6-phenoxyhexyl)-1H-imidazole; Homo sapiens [Schilling 2003b]
- 0.0062 mM for benzylimidazole (protein version: shortened N-terminus, I73N/C369A, His-tagged, pH 8.0, 30°C, similar value with other protein versions); Homo sapiens [Stephan 2009]
- 0.0063 mM for 1-(3,4-dimethoxyphenyl)-3-(3-(5-methyl-1H-imidazol-1-yl)propyl)thiourea; Homo sapiens [Buchholz 2009]
- 0.0064 mM for benzylimidazole (pH 8.0, 30°C); Mus musculus [Schilling 2005]
- 0.0071 mM for 1-Benzylimidazole (30°C, pH 8.0); Homo sapiens [Schilling 2003b]
- 0.0073 mM for benzylimidazole (pH 8.0, 30°C); Homo sapiens [Cynis 2008b]
- 0.0102 mM for 1-Benzylimidazole (at pH 8.0 and 25°C); Ixodes scapularis [Huang 2014]
- 0.0109 mM for N-diethylcysteamine; Mus musculus [Schilling 2005]
- 0.013 mM for 1-Benzylimidazole (pH 7); Drosophila melanogaster [Schilling 2007b]
- 0.013 mM for N-methylimidazole (pH 8.0, 30°C); Rattus norvegicus [Schilling 2008a]
- 0.0142 mM for Nomega-acetylhistamine (at pH 8.0 and 25°C); Ixodes scapularis [Huang 2014]
- 0.017 mM for 3-[3-(5-methyl-1H-imidazol-1-yl)propyl]-2-thioxo-2,3,5,6,7,8-hexahydro[1]benzothieno[2,3-d]pyrimidin-4(1H)-one; Homo sapiens [Buchholz 2009]
- 0.017 mM for benzimidazole (pH 7, isoDromeQC); Drosophila melanogaster [Schilling 2007b]
- 0.017 mM for N-omega-acetylhistamine (30°C, pH 8.0); Homo sapiens [Schilling 2003b]
- 0.018 mM for 2,3-dihydro-3-(3-(5-methyl-1H-imidazol-1-yl)propyl)-2-thioxoquinazolin-4(1H)-one; Homo sapiens [Buchholz 2009]
- 0.019 mM for 1-Benzylimidazole (pH 8, isoDromeQC); Drosophila melanogaster [Schilling 2007b]
- 0.02 mM for 6-benzyl-2,3-dihydro-3-(3-(5-methyl-1H-imidazol-1-yl)propyl)-2-thioxothieno[2,3-d]pyrimidin-4(1H)-one; Homo sapiens [Buchholz 2009]
- 0.022 mM for N-dimethylcysteamine (pH 8.0, 30°C); Homo sapiens [Cynis 2008b]
- 0.023 mM for methylimidazole (pH 8.0, 30°C); Mus musculus [Schilling 2005]
- 0.027 mM for N,N-dimethylcysteamine (protein expressed in Pichia pastoris, pH 8.0, 30°C); Mus musculus [Stephan 2009]
- 0.029 mM for N-dimethylcysteamine; Mus musculus [Schilling 2005]
- 0.03 mM for 1-Methylimidazole (30°C, pH 8.0); Homo sapiens [Schilling 2003b]
- 0.034 mM for N-(1-(3-(5-methyl-1H-imidazol-1-yl)propylamino)-2-nitrovinyl)-4-(trifluoromethyl)benzenamine; Homo sapiens [Buchholz 2009]
- 0.036 mM for 1-Methylimidazole (pH 7); Drosophila melanogaster [Schilling 2007b]
- 0.0368 mM for dipicolinic acid (at pH 8.0 and 25°C); Ixodes scapularis [Huang 2014]
- 0.039 mM for 3-[3-(5-methyl-1H-imidazol-1-yl)propyl]-2-thioxo-2,3,5,6,7,8,9,10-octahydrocycloocta[4,5]-thieno[2,3-d]pyrimidin-4(1H)-one; Homo sapiens [Buchholz 2009]
- 0.0391 mM for N-omega-acetylhistamine (pH 7); Drosophila melanogaster [Schilling 2007b]
- 0.041 mM for 1-(3,4-dimethoxyphenyl)-N-(3-(4-methyl-1H-imidazol-1-yl)propyl)cyclopropanecarbothioamide; Homo sapiens [Buchholz 2009]
- 0.042 mM for cysteamine (pH 8.0, 30°C); Mus musculus [Schilling 2005]
- 0.042 mM for N-(1-(3-(5-methyl-1H-imidazol-1-yl)propylamino)-2-nitrovinyl)naphthalen-1-amine; Homo sapiens [Buchholz 2009]
- 0.044 mM for N-(1-(3-(5-methyl-1H-imidazol-1-yl)propylamino)-2-nitrovinyl)cyclohexanamine; Homo sapiens [Buchholz 2009]
- 0.048 mM for 1-Benzylimidazole (pH 8); Drosophila melanogaster [Schilling 2007b]
- 0.049 mM for 1-vinylimidazole (30°C, pH 8.0); Homo sapiens [Schilling 2003b]
- 0.051 mM for N-(-1-(3-(5-methyl-1H-imidazol-1-yl)propylamino)-2-nitrovinyl)-4-chloro-benzenamine; Homo sapiens [Buchholz 2009]
- 0.052 mM for methylimidazole (protein expressed in Pichia pastoris, pH 8.0, 30°C); Mus musculus [Stephan 2009]
- 0.056 mM for cysteamine (pH 8); Drosophila melanogaster [Schilling 2007b]
- 0.06 mM for 1-(3,4-dimethoxyphenyl)-3-(3-(4-methyl-1H-imidazol-1-yl)propyl)thiourea; Homo sapiens [Buchholz 2009]
- 0.061 mM for 2-cyano(3,4,5-trimethoxyphenyl)-3-(3-(5-methyl-1H-imidazol-1-yl)propyl)guanidine; Homo sapiens [Buchholz 2009]
- 0.063 mM for N-dimethylcysteamine (pH 8, isoDromeQC); Drosophila melanogaster [Schilling 2007b]
- 0.065 mM for 2-cyano-1-[3-(5-methyl-1H-imidazol-1-yl)propyl]-4-phenylbenzene-1-guanidine; Homo sapiens [Buchholz 2009]
- 0.067 mM for N-(1-(3-(5-methyl-1H-imidazol-1-yl)propylamino)-2-nitrovinyl)-2,3-dihydrobenzo[b][1,4]-dioxin-6-amine; Homo sapiens [Buchholz 2009]
- 0.068 mM for cysteamine (pH 8.0, 30°C); Homo sapiens [Cynis 2008b]
- 0.069 mM for cysteamine (protein expressed in Pichia pastoris, pH 8.0, 30°C); Mus musculus [Stephan 2009]
- 0.073 mM for 4-methylimidazole (pH 8); Drosophila melanogaster [Schilling 2007b]
- 0.078 mM for oxalic acid diimidazolidide (30°C, pH 8.0); Homo sapiens [Schilling 2003b]
- 0.079 mM for methylimidazole (pH 8.0, 30°C); Homo sapiens [Cynis 2008b]
- 0.079 mM for N-dimethylcysteamine (pH 8); Drosophila melanogaster [Schilling 2007b]
- 0.08 mM for N-dimethylcysteamine (pH 7); Drosophila melanogaster [Schilling 2007b]
- 0.082 mM for 2-cyano(3-(5-methyl-1H-imidazol-1-yl)propyl)-3-(3,4-dimethylphenyl)guanidine; Homo sapiens [Buchholz 2009]
- 0.082 mM for methylimidazole (protein version: shortened N-terminus, I73N/C369A, His-tagged, pH 8.0, 30°C, similar value with other protein versions); Homo sapiens [Stephan 2009]
- 0.083 mM for 2,3-dihydro-6-methyl-3-(3-(5-methyl-1H-imidazol-1-yl)propyl)-5-phenyl-2-thioxothieno[2,3-d]pyrimidin-4(1H)-one; Homo sapiens [Buchholz 2009]
- 0.084 mM for N-omega-acetylhistamine (pH 8); Drosophila melanogaster [Schilling 2007b]
- 0.093 mM for N-diethylcysteamine (pH 8); Drosophila melanogaster [Schilling 2007b]
- 0.103 mM for 1-Methylimidazole (pH 8, isoDromeQC); Drosophila melanogaster [Schilling 2007b]
- 0.103 mM for imidazole (30°C, pH 8.0); Homo sapiens [Schilling 2003b]
- 0.103 mM for imidazole (protein expressed in Pichia pastoris, pH 8.0, 30°C); Mus musculus [Stephan 2009]
- 0.107 mM for N-Acetylimidazole (30°C, pH 8.0); Homo sapiens [Schilling 2003b]
- 0.109 mM for 1-Methylimidazole (pH 8); Drosophila melanogaster [Schilling 2007b]
- 0.114 mM for 1-Benzylimidazole (pH 7, isoDromeQC); Drosophila melanogaster [Schilling 2007b]
- 0.116 mM for imidazole (pH 8.0, 30°C); Rattus norvegicus [Schilling 2008a]
- 0.12 mM for 1-methyl-5-(beta-aminoethyl)-imidazole (30°C, pH 8.0); Homo sapiens [Schilling 2003b]
- 0.124 mM for benzimidazole (protein expressed in Pichia pastoris, pH 8.0, 30°C); Mus musculus [Stephan 2009]
- 0.129 mM for 5-hydroxymethyl-4-methyl-imidazole (30°C, pH 8.0); Homo sapiens [Schilling 2003b]
- 0.13 mM for (3-(5-methyl-1H-imidazol-1-yl)propyl)-2-cyano-3-(2,3-dihydrobenzo[b][1,4]dioxin-7-yl)guanidine; Homo sapiens [Buchholz 2009]
- 0.13 mM for benzimidazole (pH 8.0, 30°C); Rattus norvegicus [Schilling 2008a]
- 0.138 mM for benzimidazole (30°C, pH 8.0); Homo sapiens [Schilling 2003b]
- 0.14 mM for N-omega-acetylhistamine (pH 8, isoDromeQC); Drosophila melanogaster [Schilling 2007b]
- 0.145 mM for P150/03 (pH 7, isoDromeQC); Drosophila melanogaster [Schilling 2007b]
- 0.154 mM for cysteamine (pH 7, isoDromeQC); Drosophila melanogaster [Schilling 2007b]
- 0.16 mM for imidazole (pH 8.0, 30°C); Mus musculus [Schilling 2005]
- 0.165 mM for 2-methyl-benzylimidazole (30°C, pH 8.0); Homo sapiens [Schilling 2003b]
- 0.167 mM for N-(trimethylsilyl)-imidazole (30°C, pH 8.0); Homo sapiens [Schilling 2003b]
- 0.174 mM for N-benzoylimidazole (30°C, pH 8.0); Homo sapiens [Schilling 2003b]
- 0.184 mM for 1-(2-oxo-2-phenylethyl)-imidazole (30°C, pH 8.0); Homo sapiens [Schilling 2003b]
- 0.192 mM for benzimidazole (pH 8.0, 30°C); Mus musculus [Schilling 2005]
- 0.199 mM for benzimidazole (pH 8.0, 30°C); Homo sapiens [Cynis 2008b]
- 0.205 mM for cysteamine (pH 8, isoDromeQC); Drosophila melanogaster [Schilling 2007b]
- 0.219 mM for imidazole (pH 8.0, 30°C); Homo sapiens [Cynis 2008b]
- 0.23 mM for 2,3-dihydro-3-(3-(4-methyl-1H-imidazol-1-yl)propyl)-2-thioxoquinazolin-4(1H)-one; Homo sapiens [Buchholz 2009]
- 0.235 mM for imidazole (protein version: shortened N-terminus, I73N/C369A, His-tagged, pH 8.0, 30°C, similar value with other protein versions); Homo sapiens [Stephan 2009]
- 0.25 mM for benzimidazole (protein version: shortened N-terminus, I73N/C369A, His-tagged, pH 8.0, 30°C, similar value with other protein versions); Homo sapiens [Stephan 2009]
- 0.253 mM for (3,4-dichlorophenyl)-2-cyano-3-(3-(5-methyl-1H-imidazol-1-yl)propyl)guanidine; Homo sapiens [Buchholz 2009]
- 0.295 mM for 1,4-bis-(imidazol-1-yl)methyl-2,5-dimethylbenzene (30°C, pH 8.0); Homo sapiens [Schilling 2003b]
- 0.3 mM for 3-(3-(1H-imidazol-1-yl)propyl)-2,3-dihydro-2-thioxoquinazolin-4(1H)-one; Homo sapiens [Buchholz 2009]
- 0.301 mM for cysteamine (pH 7); Drosophila melanogaster [Schilling 2007b]
- 0.304 mM for imidazole (pH 7); Drosophila melanogaster [Schilling 2007b]
- 0.34 mM for 3-[3-(1H-imidazol-1-yl)propyl]-2-thioxo-2,3,5,6,7,8-hexahydro[1]benzothieno[2,3-d]pyrimidin-4(1H)-one; Homo sapiens [Buchholz 2009]
- 0.36 mM for 3-(3-(1H-imidazol-1-yl)propyl)-2,3-dihydro-7-methyl-2-thioxothieno[3,2-d]pyrimidin-4(1H)-one; Homo sapiens [Buchholz 2009]
- 0.364 mM for imidazole (pH 8, isoDromeQC); Drosophila melanogaster [Schilling 2007b]
- 0.405 mM for N-diethylcysteamine (pH 8, isoDromeQC); Drosophila melanogaster [Schilling 2007b]
- 0.41 mM for 1-(3-aminopropyl)-imidazole (30°C, pH 8.0); Homo sapiens [Schilling 2003b]
- 0.5 mM for N-(3-(1H-imidazol-1-yl)propyl)-N-cyclohexyl-2-nitroethene-1,1-diamine; Homo sapiens [Buchholz 2009]
- 0.52 mM for N-(1-(3-(1H-imidazol-1-yl)propylamino)-2-nitrovinyl)naphthalen-1-amine; Homo sapiens [Buchholz 2009]
- 0.54 mM for N-(1-(3-(1H-imidazol-1-yl)propylamino)-2-nitrovinyl)-2,3-dihydrobenzo[b][1,4]-dioxin-6-amine; Homo sapiens [Buchholz 2009]
- 0.54 mM for N-(1-(3-(1H-imidazol-1-yl)propylamino)-2-nitrovinyl)-4-(trifluoromethyl)-benzenamine; Homo sapiens [Buchholz 2009]
- 0.549 mM for benzimidazole (pH 7); Drosophila melanogaster [Schilling 2007b]
- 0.56 mM for L-histidinamide (30°C, pH 8.0); Homo sapiens [Schilling 2003b]
- 0.57 mM for N-(1-(3-(1H-imidazol-1-yl)propylamino)-2-nitrovinyl)-4-chlorobenzenamine; Homo sapiens [Buchholz 2009]
- 0.58 mM for 2-ethyl-4-methyl-imidazole (30°C, pH 8.0); Homo sapiens [Schilling 2003b]
- 0.6 mM for H-His-Trp-OH (30°C, pH 8.0); Homo sapiens [Schilling 2003b]
- 0.61 mM for N-(1-(3-(1H-imidazol-1-yl)propylamino)-2-nitrovinyl)-3,4-dimethoxy-benzenamine; Homo sapiens [Buchholz 2009]
- 0.62 mM for (3-(1H-imidazol-1-yl)propyl)-2-cyano-3-(2,3-dihydrobenzo[b][1,4]dioxin-7-yl)guanidine; Homo sapiens [Buchholz 2009]
- 0.62 mM for 3-[3-(1H-imidazol-1-yl)propyl]-2-thioxo-1,2,3,5,6,7-hexahydro-4H-cyclopenta[4,5]thieno[2,3-d]pyrimidin-4-one; Homo sapiens [Buchholz 2009]
- 0.671 mM for imidazole (pH 7, isoDromeQC); Drosophila melanogaster [Schilling 2007b]
- 0.7 mM for (3-(1H-imidazol-1-yl)propyl)-2-cyano-3-(4-methoxyphenyl)guanidine; Homo sapiens [Buchholz 2009]
- 0.818 mM for 3-[3-(1H-imidazol-1-yl)propyl]-2-thioxoimidazolidin-4-one (30°C, pH 8.0); Homo sapiens [Schilling 2003b]
- 0.827 mM for N-omega-acetylhistamine (pH 7, isoDromeQC); Drosophila melanogaster [Schilling 2007b]
- 0.83 mM for (3-(1H-imidazol-1-yl)propyl)-2-cyano-3-(4-isopropylphenyl)guanidine; Homo sapiens [Buchholz 2009]
- 0.85 mM for L-histamine (30°C, pH 8.0); Homo sapiens [Schilling 2003b]
- 0.9 mM for 3-[3-(1H-imidazol-1-yl)propyl]-2-thioxo-2,3,5,6,7,8,9,10-octahydrocycloocta[4,5]thieno[2,3-d]pyrimidin-4(1H)-one; Homo sapiens [Buchholz 2009]
- 0.97 mM for Gln-tert-butyl ester (pH 8.0, 30°C, 0.5 M KCl); Homo sapiens [Schilling 2003a]
- 1.02 mM for (3-(1H-imidazol-1-yl)propyl)-2-cyano-3-phenylguanidine; Homo sapiens [Buchholz 2009]
- 1.03 mM for N-(1-(3-(1H-imidazol-1-yl)propylamino)-2-nitrovinyl)-4-methoxybenzenamine; Homo sapiens [Buchholz 2009]
- 1.09 mM for (3-(1H-imidazol-1-yl)propyl)-3-(4-bromophenyl)-2-cyanoguanidine; Homo sapiens [Buchholz 2009]
- 1.141 mM for imidazole (pH 8); Drosophila melanogaster [Schilling 2007b]
- 1.145 mM for benzimidazole (pH 8, isoDromeQC); Drosophila melanogaster [Schilling 2007b]
- 1.17 mM for N-(1-(3-(1H-imidazol-1-yl)propylamino)-2-nitrovinyl)benzenamine; Homo sapiens [Buchholz 2009]
- 1.2 mM for Gln-tert-butyl ester (pH 8.0, 30°C); Carica papaya [Schilling 2003a]
- 1.21 mM for Gln-tert-butyl ester (pH 8.0, 30°C); Homo sapiens [Schilling 2003a]
- 1.29 mM for N-(1-(3-(4-methyl-1H-imidazol-1-yl)propylamino)-2-nitrovinyl)-2,3-dihydrobenzo[b][1,4]-dioxin-6-amine; Homo sapiens [Buchholz 2009]
- 1.3 mM for H-Gln-beta-naphthylamide (pH 8.0, 30°C); Rattus norvegicus [Schilling 2008a]
- 1.33 mM for Gln-tert-butyl ester (pH 8.0, 30°C, 0.5 M KCl); Carica papaya [Schilling 2003a]
- 1.36 mM for (3-(1H-imidazol-1-yl)propyl)-2-cyano-3-(3,4-dimethoxyphenyl)guanidine; Homo sapiens [Buchholz 2009]
- 1.37 mM for (3-(1H-imidazol-1-yl)propyl)-2-cyano-3-(cyclopropylmethyl)guanidine; Homo sapiens [Buchholz 2009]
- 1.47 mM for H-Gln-beta-naphthylamide; Homo sapiens [Cynis 2008b]
- 1.53 mM for (3-(1H-imidazol-1-yl)propyl)-2-cyano-3-methylguanidine; Homo sapiens [Buchholz 2009]
- 1.53 mM for L-histidinol (30°C, pH 8.0); Homo sapiens [Schilling 2003b]
- 1.54 mM for L-Gln-2-naphthylamide (wild type enzyme, at pH 7.0 at 25°C); Xanthomonas campestris [Huang 2010]
- 1.57 mM for L-glutaminyl-beta-naphthylamide (protein version: shortened N-terminus, I73N/C369A, His-tagged, pH 8.0, 30°C, similar value with other protein versions); Homo sapiens [Stephan 2009]
- 1.65 mM for (3-(4-methyl-1H-imidazol-1-yl)propyl)-2-cyano-3-(2,3-dihydrobenzo[b][1,4]dioxin-7-yl)guanidine; Homo sapiens [Buchholz 2009]
- 1.8 mM for 2-aminobenzimidazole (30°C, pH 8.0); Homo sapiens [Schilling 2003b]
- 1.824 mM for cacodylate (secretory glutaminyl cyclase, at 25°C in 50 mM Tris-HCl, pH 8.0); Homo sapiens [Huang 2011]
- 10.4 mM for EFRHHDSGYE-NH2 (at pH 6.0); Mus musculus [Seifert 2009]
- 14.5 mM for imidazol-4-carbonic acid methylester (30°C, pH 8.0); Homo sapiens [Schilling 2003b]
- 15.5 mM for 5-amino-3H-imidazole-4-carboxylic acid amide (30°C, pH 8.0); Homo sapiens [Schilling 2003b]
- 19.3 mM for ethanolamine; Mus musculus [Schilling 2005]
- 2.188 mM for benzimidazole (pH 8); Drosophila melanogaster [Schilling 2007b]
- 2.58 mM for 2-mercaptoethanol; Mus musculus [Schilling 2005]
- 20.55 mM for N-(3-(1H-imidazol-1-yl)propyl)-N-methyl-2-nitroethene-1,1-diamine; Homo sapiens [Buchholz 2009]
- 22 mM for ethylenediamine; Mus musculus [Schilling 2005]
- 24.64 mM for EFRH-NH2 (at pH 6.0); Homo sapiens [Seifert 2009]
- 3.25 mM for EFRH-NH2 (at pH 8.0); Homo sapiens [Seifert 2009]
- 3.55 mM for L-glutaminyl-beta-naphthylamide (protein expressed in Pichia pastoris, pH 8.0, 30°C); Mus musculus [Stephan 2009]
- 35.75 mM for EFRH-NH2 (at pH 6.0); Mus musculus [Seifert 2009]
- 4.4 mM for L-histidine (30°C, pH 8.0); Homo sapiens [Schilling 2003b]
- 4.47 mM for L-glutaminyl-7-amido-4-methylcoumarin (protein version: shortened N-terminus, I73N/C369A, His-tagged, pH 8.0, 30°C, similar value with other protein versions); Homo sapiens [Stephan 2009]
- 4.5 mM for H-Gln-7-amido-4-methylcoumarin (pH 8.0, 30°C); Rattus norvegicus [Schilling 2008a]
- 4.69 mM for EFRHHDSGYE-NH2 (at pH 8.0); Homo sapiens [Seifert 2009]
- 5.06 mM for L-Gln-2-naphthylamide (mutant enzyme E45Q, at pH 7.0 at 25°C); Xanthomonas campestris [Huang 2010]
- 5.73 mM for H-Gln-7-amido-4-methylcoumarin; Homo sapiens [Cynis 2008b]
- 6.1 mM for EFRHHDSGYE-NH2 (at pH 8.0); Mus musculus [Seifert 2009]
- 6.696 mM for cacodylate (Golgi-resident glutaminyl cyclase, at 25°C in 50 mM Tris-HCl, pH 8.0); Homo sapiens [Huang 2011]
- 6.72 mM for (3-(1H-imidazol-1-yl)propyl)-2-cyano-3-(4-(trifluoromethyl)phenyl)guanidine; Homo sapiens [Buchholz 2009]
- 7.6 mM for 4-imidazole-carboxaldehyde (30°C, pH 8.0); Homo sapiens [Schilling 2003b]
- 8.32 mM for EFRHHDSGYE-NH2 (at pH 6.0); Homo sapiens [Seifert 2009]
- 8.33 mM for EFRH-NH2 (at pH 8.0); Mus musculus [Seifert 2009]

IC50:
- 0.0000062 mM for N-(3-methoxy-4-[[4-(piperidin-4-yl)phenyl]methoxy]phenyl)-N'-[3-(5-methyl-1H-imidazol-1-yl)propyl]thiourea (pH and temperature not specified in the publication); Homo sapiens [Xu 2019]
- 0.0000064 mM for N-((E)-4-(3-(4-(2-aminoethyl)piperazin-1-yl)-3-oxoprop-1-en-1-yl)phenyl)-N'-(3-(5-methyl-1H-imidazol-1-yl)propyl)thiourea (pH and temperature not specified in the publication); Homo sapiens [Ngo 2018]
- 0.0000073 mM for N-(4-methoxy-3-(2-(piperidin-4-yl)ethoxy)phenyl)-N'-(3-(5-methyl-1H-imidazol-1-yl)propyl)thiourea (pH and temperature not specified in the publication); Homo sapiens [Ngo 2018]
- 0.0000079 mM for N-(3-(2-aminoethoxy)-4-methoxyphenyl)-N'-(3-(5-methyl-1H-imidazol-1-yl)propyl)thiourea (pH and temperature not specified in the publication); Homo sapiens [Ngo 2018]
- 0.0000079 mM for N-(4-(2-((1-(2-aminoethyl)piperidin-4-yl)amino)-2-oxoethoxy)phenyl)-N'-(3-(5-methyl-1H-imidazol-1-yl)propyl)thiourea (pH and temperature not specified in the publication); Homo sapiens [Ngo 2018]
- 0.0000079 mM for N-(4-methoxy-3-(4-(piperidin-4-yl)butoxy)phenyl)-N'-(3-(5-methyl-1H-imidazol-1-yl)propyl)thiourea (pH and temperature not specified in the publication); Homo sapiens [Ngo 2018]
- 0.0000088 mM for N-(3-(4-aminobutoxy)-4-methoxyphenyl)-N'-(3-(5-methyl-1H-imidazol-1-yl)propyl)thiourea (pH and temperature not specified in the publication); Homo sapiens [Ngo 2018]
- 0.0000088 mM for N-(4-methoxy-3-(3-(piperidin-4-yl)propoxy)phenyl)-N'-(3-(5-methyl-1H-imidazol-1-yl)propyl)thiourea (pH and temperature not specified in the publication); Homo sapiens [Ngo 2018]
- 0.0000088 mM for N-[3-(4-aminobutoxy)-4-methoxyphenyl]-N'-[3-(2-methyl-1H-imidazol-1-yl)propyl]thiourea (pH and temperature not specified in the publication); Homo sapiens [Xu 2019]
- 0.000009 mM for N-(3-(3-aminopropoxy)-4-methoxyphenyl)-N'-(3-(5-methyl-1H-imidazol-1-yl)propyl)thiourea (pH and temperature not specified in the publication); Homo sapiens [Ngo 2018]
- 0.0000112 mM for N-(E)-(4-(3-(4-(2-aminoethyl)piperazin-1-yl)-3-oxoprop-1-en-1-yl)phenyl)-N'-(3-(5-methyl-1H-imidazol-1-yl)propyl)thiourea (pH and temperature not specified in the publication); Homo sapiens [Ngo 2018]
- 0.0000114 mM for N-(4-(2-oxo-2-(piperazin-1-yl)ethoxy)phenyl)-N'-(3-(5-methyl-1H-imidazol-1-yl)propyl)thiourea (pH and temperature not specified in the publication); Homo sapiens [Ngo 2018]
- 0.0000129 mM for N-(4-(2-oxo-2-(piperidin-4-ylamino)ethoxy)phenyl)-N'-(3-(5-methyl-1H-imidazol-1-yl)propyl)thiourea (pH and temperature not specified in the publication); Homo sapiens [Ngo 2018]
- 0.000013 mM for SEN177 (pH and temperature not specified in the publication); Homo sapiens [Vijayan 2019]
- 0.000015 mM for N-(3-(3-(2-aminopyridin-4-yl)propoxy)-4-methoxyphenyl)-N'-(3-(5-methyl-1H-imidazol-1-yl)propyl)thiourea (pH and temperature not specified in the publication); Homo sapiens [Ngo 2018]
- 0.000015 mM for N-(4-methoxy-3-(4-(piperazin-1-yl)butoxy)phenyl)-N'-(3-(5-methyl-1H-imidazol-1-yl)propyl)thiourea (pH and temperature not specified in the publication); Homo sapiens [Ngo 2018]
- 0.0000152 mM for N-(4-methoxy-3-(4-(pyrimidin-2-ylamino)butoxy)phenyl)-N'-(3-(5-methyl-1H-imidazol-1-yl)propyl)thiourea (pH and temperature not specified in the publication); Homo sapiens [Ngo 2018]
- 0.0000158 mM for N-(4-methoxy-3-(3-(piperazin-1-yl)propoxy)phenyl)-N'-(3-(5-methyl-1H-imidazol-1-yl)propyl)thiourea (pH and temperature not specified in the publication); Homo sapiens [Ngo 2018]
- 0.0000159 mM for N-(3-(4-(2-aminopyridin-4-yl)butoxy)-4-methoxyphenyl)-N'-(3-(5-methyl-1H-imidazol-1-yl)propyl)thiourea (pH and temperature not specified in the publication); Homo sapiens [Ngo 2018]
- 0.0000162 mM for N-(4-((1-(2-aminoethyl)piperidin-4-yl)carbamoyl)phenyl)-N'-(3-(5-methyl-1H-imidazol-1-yl)propyl)thiourea (pH and temperature not specified in the publication); Homo sapiens [Ngo 2018]
- 0.0000184 mM for N-(4-methoxy-3-(2-(piperazin-1-yl)ethoxy)phenyl)-N'-(3-(5-methyl-1H-imidazol-1-yl)propyl)thiourea (pH and temperature not specified in the publication); Homo sapiens [Ngo 2018]
- 0.0000187 mM for N-(4-(2-(piperazin-1-yl)ethoxy)phenyl)-N'-(3-(5-methyl-1H-imidazol-1-yl)propyl)thiourea (pH and temperature not specified in the publication); Homo sapiens [Ngo 2018]
- 0.0000194 mM for N-((E)-4-(3-oxo-3-(piperazin-1-yl)prop-1-en-1-yl)phenyl)-N'-(3-(5-methyl-1H-imidazol-1-yl)propyl)thiourea (pH and temperature not specified in the publication); Homo sapiens [Ngo 2018]
- 0.0000206 mM for N-(4-methoxy-3-(2-(1-methylpiperidin-4-yl)ethoxy)phenyl)-N'-(3-(5-methyl-1H-imidazol-1-yl)propyl)thiourea (pH and temperature not specified in the publication); Homo sapiens [Ngo 2018]
- 0.000022 mM for N-(4-methoxy-3-(4-(methylamino)butoxy)phenyl)-N'-(3-(5-methyl-1H-imidazol-1-yl)propyl)thiourea (pH and temperature not specified in the publication); Homo sapiens [Ngo 2018]
- 0.0000247 mM for N-(4-(4-(2-aminopyridin-4-yl)butoxy)phenyl)-N'-(3-(5-methyl-1H-imidazol-1-yl)propyl)thiourea (pH and temperature not specified in the publication); Homo sapiens [Ngo 2018]
- 0.0000247 mM for PQ912 (pH 8.0, 25°C); Homo sapiens [Pozzi 2018]
- 0.000026 mM for N-((E)-4-(3-oxo-3-(piperidin-4-ylamino)prop-1-en-1-yl)phenyl)-N'-(3-(5-methyl-1H-imidazol-1-yl)propyl)thiourea (pH and temperature not specified in the publication); Homo sapiens [Ngo 2018]
- 0.0000264 mM for N-(3-(2-(2-aminopyridin-4-yl)ethoxy)-4-methoxyphenyl)-N'-(3-(5-methyl-1H-imidazol-1-yl)propyl)thiourea (pH and temperature not specified in the publication); Homo sapiens [Ngo 2018]
- 0.0000268 mM for N-(4-methoxy-3-(3-(methylamino)propoxy)phenyl)-N'-(3-(5-methyl-1H-imidazol-1-yl)propyl)thiourea (pH and temperature not specified in the publication); Homo sapiens [Ngo 2018]
- 0.000029 mM for N-(3,4-dimethoxyphenyl)-N'-[3-(5-methyl-1H-imidazol-1-yl)propyl]thiourea (pH 7.0, 37°C); Homo sapiens [Tran 2019]
- 0.0000292 mM for N-(3,4-dimethoxyphenyl)-N'-[3-(5-methyl-1H-imidazol-1-yl)propyl]thiourea (pH and temperature not specified in the publication); Homo sapiens [Ngo 2018]
- 0.0000468 mM for N-(3-(4-(dimethylamino)butoxy)-4-methoxyphenyl)-N'-(3-(5-methyl-1H-imidazol-1-yl)propyl)thiourea (pH and temperature not specified in the publication); Homo sapiens [Ngo 2018]
- 0.00005 mM for SEN177 (pH 8.0, 25°C, with enzyme mutant Y115E/Y117E); Homo sapiens [Pozzi 2018]
- 0.000053 mM for SEN-177 (pH and temperature not specified in the publication); Homo sapiens [Vijayan 2019]
- 0.0000565 mM for N-(4-(2-(((2-aminopyridin-4-yl)methyl)amino)-2-oxoethoxy)phenyl)-N'-(3-(5-methyl-1H-imidazol-1-yl)propyl)thiourea (pH and temperature not specified in the publication); Homo sapiens [Ngo 2018]
- 0.000058 mM for Sen180 (pH and temperature not specified in the publication); Homo sapiens [Vijayan 2019]
- 0.00007 mM for 5-(5-[[(3,4-dimethoxyphenyl)sulfanyl]methyl]-1,3,4-oxadiazol-2-yl)-1H-benzimidazole (pH and temperature not specified in the publication); Homo sapiens [Xu 2019]
- 0.00011 mM for 5,6-dimethoxy-N-[3-(5-methyl-1H-imidazol-1-yl)propyl]-1H-benzimidazol-2-amine (pH 7.0, 37°C); Homo sapiens [Tran 2019]
- 0.00017 mM for SEN-180 (pH and temperature not specified in the publication); Homo sapiens [Vijayan 2019]
- 0.0003 mM for 5,6-dimethoxy-N-[3-(5-methyl-1H-imidazol-1-yl)propyl]-1,3-benzothiazol-2-amine (pH 7.0, 37°C); Homo sapiens [Tran 2019]
- 0.00032 mM for N-(3,4-dimethoxyphenyl)-4-[2-(5-methyl-1H-imidazol-1-yl)ethyl]-1,3-thiazol-2-amine (pH 7.0, 37°C); Homo sapiens [Tran 2019]
- 0.00042 mM for N-(3,4-dimethoxyphenyl)-5-[2-(5-methyl-1H-imidazol-1-yl)ethyl]-1,3,4-oxadiazol-2-amine (pH 7.0, 37°C); Homo sapiens [Tran 2019]
- 0.00045 mM for N2-[(2S)-1-hydroxy-2-[[3-(5-methyl-1H-imidazol-1-yl)propyl]amino]-3-phenylpropyl]-L-alaninamide (pH 7.0, 37°C); Homo sapiens [Tran 2019]
- 0.00064 mM for methyl N-[(2S)-1-hydroxy-2-[[3-(5-methyl-1H-imidazol-1-yl)propyl]amino]-3-phenylpropyl]-L-alaninate (pH 7.0, 37°C); Homo sapiens [Tran 2019]
- 0.0018 mM for SEN-817 (pH and temperature not specified in the publication); Homo sapiens [Vijayan 2019]
- 0.0023 mM for Sen817 (pH and temperature not specified in the publication); Homo sapiens [Vijayan 2019]
- 0.00396 mM for 5-[5-(2-phenylethyl)-1,3,4-oxadiazol-2-yl]-1H-benzimidazole (pH and temperature not specified in the publication); Homo sapiens [Xu 2019]
- 0.0053 mM for PBD150 (pH and temperature not specified in the publication); Homo sapiens [Li 2016]

Enzyme: EC 2.3.2.5: glutaminyl-peptide cyclotransferase.

References:
[Schilling 2003a] Schilling, S.; Manhart, S.; Hoffmann, T.; Ludwig, H.H.; Wasternack, C.; Demuth, H.U. Substrate specificity of glutaminyl cyclases from plants and animals (2003), Biol. Chem., 384, 1583-1592.
[Schilling 2003b] Schilling, S.; Niestroj, A.J.; Rahfeld, J.U.; Hoffmann, T.; Wermann, M.; Zunkel, K.; Wasternack, C.; Demuth, H.U. Identification of human glutaminyl cyclase as a metalloenzyme. Potent inhibition by imidazole derivatives and heterocyclic chelators (2003), J. Biol. Chem., 278, 49773-49779.
[Schilling 2005] Schilling, S.; Cynis, H.; von Bohlen, A.; Hoffmann, T.; Wermann, M.; Heiser, U.; Buchholz, M.; Zunkel, K.; Demuth, H.U. Isolation, catalytic properties, and competitive inhibitors of the zinc-dependent murine glutaminyl cyclase (2005), Biochemistry, 44, 13415-13424.
[Buchholz 2006] Buchholz, M.; Heiser, U.; Schilling, S.; Niestroj, A.J.; Zunkel, K.; Demuth, H.U. The first potent inhibitors for human glutaminyl cyclase: synthesis and structure-activity relationship (2006), J. Med. Chem., 49, 664-677.
[Schilling 2007b] Schilling, S.; Lindner, C.; Koch, B.; Wermann, M.; Rahfeld, J.U.; von Bohlen, A.; Rudolph, T.; Reuter, G.; Demuth, H.U. Isolation and characterization of glutaminyl cyclases from Drosophila: evidence for enzyme forms with different subcellular localization (2007), Biochemistry, 46, 10921-10930.
[Cynis 2008b] Cynis, H.; Rahfeld, J.U.; Stephan, A.; Kehlen, A.; Koch, B.; Wermann, M.; Demuth, H.U.; Schilling, S. Isolation of an isoenzyme of human glutaminyl cyclase: retention in the Golgi complex suggests involvement in the protein maturation machinery (2008), J. Mol. Biol., 379, 966-980.
[Schilling 2008a] Schilling, S.; Appl, T.; Hoffmann, T.; Cynis, H.; Schulz, K.; Jagla, W.; Friedrich, D.; Wermann, M.; Buchholz, M.; Heiser, U.; von Hoersten, S.; Demuth, H.U. Inhibition of glutaminyl cyclase prevents pGlu-Abeta formation after intracortical/hippocampal microinjection in vivo/in situ (2008), J. Neurochem., 106, 1225-1236.
[Seifert 2009] Seifert, F.; Schulz, K.; Koch, B.; Manhart, S.; Demuth, H.U.; Schilling, S. Glutaminyl cyclases display significant catalytic proficiency for glutamyl substrates (2009), Biochemistry, 48, 11831-11833.
[Stephan 2009] Stephan, A.; Wermann, M.; Von Bohlen, A.; Koch, B.; Cynis, H.; Demuth, H.; Schilling, S. Mammalian glutaminyl cyclases and their isoenzymes have identical enzymatic characteristics (2009), FEBS J., 276, 6522-6536.
[Buchholz 2009] Buchholz, M.; Hamann, A.; Aust, S.; Brandt, W.; Boehme, L.; Hoffmann, T.; Schilling, S.; Demuth, H.U.; Heiser, U. Inhibitors for human glutaminyl cyclase by structure based design and bioisosteric replacement (2009), J. Med. Chem., 52, 7069-7080.
[Koch 2012a] Koch, B.; Kolenko, P.; Buchholz, M.; Ruiz Carrillo, D.; Parthier, C.; Wermann, M.; Rahfeld, J.U.; Reuter, G.; Schilling, S.; Stubbs, M.T.; Demuth, H.U. Crystal structures of glutaminyl cyclases (QCs) from Drosophila melanogaster reveal active site conservation between insect and mammalian QCs (2012), Biochemistry, 51, 7383-7392.
[Koch 2012b] Koch, B.; Buchholz, M.; Wermann, M.; Heiser, U.; Schilling, S.; Demuth, H.U. Probing secondary glutaminyl cyclase (QC) inhibitor interactions applying an in silico-modeling/site-directed mutagenesis approach: implications for drug development (2012), Chem. Biol. Drug Des., 80, 937-946.
[Huang 2011] Huang, K.F.; Liaw, S.S.; Huang, W.L.; Chia, C.Y.; Lo, Y.C.; Chen, Y.L.; Wang, A.H. Structures of human Golgi-resident glutaminyl cyclase and its complexes with inhibitors reveal a large loop movement upon inhibitor binding (2011), J. Biol. Chem., 286, 12439-12449.
[Huang 2010] Huang, W.L.; Wang, Y.R.; Ko, T.P.; Chia, C.Y.; Huang, K.F.; Wang, A.H. Crystal structure and functional analysis of the glutaminyl cyclase from Xanthomonas campestris (2010), J. Mol. Biol., 401, 374-388.
[Huang 2014] Huang, K.F.; Hsu, H.L.; Karim, S.; Wang, A.H. Structural and functional analyses of a glutaminyl cyclase from Ixodes scapularis reveal metal-independent catalysis and inhibitor binding (2014), Acta Crystallogr. Sect. D, 70, 789-801.
[Li 2016] Li, M.; Dong, Y.; Yu, X.; Zou, Y.; Zheng, Y.; Bu, X.; Quan, J.; He, Z.; Wu, H. Inhibitory effect of flavonoids on human glutaminyl cyclase (2016), Bioorg. Med. Chem., 24, 2280-2286 .
[Ngo 2018] Ngo, V.T.H.; Hoang, V.H.; Tran, P.T.; Van Manh, N.; Ann, J.; Kim, E.; Cui, M.; Choi, S.; Lee, J.; Kim, H.; Ha, H.J.; Choi, K.; Kim, Y.H.; Lee, J. Structure-activity relationship investigation of Phe-Arg mimetic region of human glutaminyl cyclase inhibitors (2018), Bioorg. Med. Chem., 26, 3133-3144 .
[Xu 2019] Xu, A.; He, F.; Yu, C.; Qu, Y.; Zhang, Q.; Lv, J.; Zhang, X.; Ran, Y.; Wei, C.; Wu, J. The development of small molecule inhibitors of glutaminyl cyclase and isoglutaminyl cyclase for Alzheimers disease (2019), ChemistrySelect, 4, 10591-10600 .
[Pozzi 2018] Pozzi, C.; Di Pisa, F.; Benvenuti, M.; Mangani, S. The structure of the human glutaminyl cyclase-SEN177 complex indicates routes for developing new potent inhibitors as possible agents for the treatment of neurological disorders (2018), J. Biol. Inorg. Chem., 23, 1219-1226 .
[Vijayan 2019] Vijayan, D.K.; Zhang, K.Y.J. Human glutaminyl cyclase Structure, function, inhibitors and involvement in Alzheimers disease (2019), Pharmacol. Res., 147, 104342 .
[Tran 2019] Tran, P.; Hoang, V.; Lee, J.; Hien, T.; Tung, N.; Ngo, S. In vitro and in silico determination of glutaminyl cyclase inhibitors (2019), RSC Adv., 9, 29619-29627 .